Pathway: polypeptide chain elongation
Organism: Mycobacterium tuberculosis (strain ATCC 25618 / H37Rv)

Class: Protein biosynthesis

Member: Elongation factor P, gene efp (Rv2534c), UniProt P9WNM3
  Location: Cytoplasm
  Function: Involved in peptide bond synthesis. Stimulates efficient translation and peptide-bond synthesis on native or reconstituted 70S ribosomes in vitro. Probably functions indirectly by altering the affinity of the ribosome for aminoacyl-tRNA, thus increasing their reactivity as acceptors for peptidyl transferase (By similarity).
